Ortholog: 3',5'-cyclic-nucleotide phosphodiesterase
KEGG ortholog K01120
Symbol: cpdP
EC: 3.1.4.17

Reactions catalysed
  3',5'-Cyclic AMP + H2O <=> AMP (R00191)
  3',5'-Cyclic GMP + H2O <=> GMP (R01234)

Pathways
  Purine metabolism (map00230)
  Metabolic pathways (map01100)

Functional classification
  Enzymes > 3. Hydrolases > 3.1  Acting on ester bonds > 3.1.4  Phosphoric-diester hydrolases > 3.1.4.17  3',5'-cyclic-nucleotide phosphodiesterase

Genes in model organisms
  Homo sapiens (human): PDE10A, PDE7B, PDE2A, PDE4A, PDE4B, PDE4C, PDE4D, PDE7A, PDE8A, PDE8B
  Saccharomyces cerevisiae (budding yeast): PDE1, PDE2
  Schizosaccharomyces pombe (fission yeast): cgs2

Cross-references
  GO: 0004114

References
  Nikawa J et al. Cloning and characterization of the low-affinity cyclic AMP phosphodiesterase gene of Saccharomyces cerevisiae. Mol Cell Biol 7:3629-36 (1987) PMID:2824992
